Reaction catalysed:
- L-glutaminyl-[protein] + H2O = L-glutamyl-[protein] + NH4(+)
Rhea reactions: L-glutaminyl-[protein] + H2O = L-glutamyl-[protein] + NH4(+) (RHEA:16441)
Cofactors recorded on its proteins: Ca(2+) (7), a divalent metal cation (1)

Swiss-Prot proteins (407 in 220 organisms):
- Acidiphilium cryptum (strain JF-5): cheD (A5G222)
- Agrobacterium fabrum (strain C58 / ATCC 33970) (Agrobacterium tumefaciens (strain C58)): cheB (O85128), cheD (Q7D1A4)
- Albidiferax ferrireducens (strain ATCC BAA-621 / DSM 15236 / T118) (Rhodoferax ferrireducens): cheB1 (Q221I1), cheB2 (Q21ZZ9), cheD1 (Q221I2), cheD2 (Q220A0)
- Aliivibrio fischeri (strain ATCC 700601 / ES114) (Vibrio fischeri): cheB (Q5E3S1)
- Alkalilimnicola ehrlichii (strain ATCC BAA-1101 / DSM 17681 / MLHE-1): cheB (Q0A9Z5)
- Anaeromyxobacter dehalogenans (strain 2CP-C): cheB1 (Q2INJ8), cheB2 (Q2INL1), cheB3 (Q2IQ87), cheB4 (Q2IQR9), cheB5 (Q2IQS6), cheB6 (Q2ILG8), cheD1 (Q2INJ4), cheD2 (Q2IQR1)
- Archaeoglobus fulgidus (strain ATCC 49558 / DSM 4304 / JCM 9628 / NBRC 100126 / VC-16): cheB (O29221), cheD (O29224)
- Azospirillum brasilense: cheB (Q8VL08)
- Bacillus licheniformis (strain ATCC 14580 / DSM 13 / JCM 2505 / CCUG 7422 / NBRC 12200 / NCIMB 9375 / NCTC 10341 / NRRL NRS-1264 / Gibson 46): cheB (Q65JK6), cheD (Q65JK2)
- Bacillus subtilis (strain 168): cheB (Q05522), cheD (P40404)
- Bacillus velezensis (strain DSM 23117 / BGSC 10A6 / LMG 26770 / FZB42) (Bacillus amyloliquefaciens subsp. plantarum): cheD (A7Z4R7)
- Bdellovibrio bacteriovorus (strain ATCC 15356 / DSM 50701 / NCIMB 9529 / HD100): cheB (P62635), cheD (Q6MJE9)
- Bordetella avium (strain 197N): cheB1 (Q2KV65), cheB2 (Q2L1D1), cheD (Q2KUI9)
- Bordetella bronchiseptica (strain ATCC BAA-588 / NCTC 13252 / RB50) (Alcaligenes bronchisepticus): cheB (Q7WJE7), cheD (Q7WF29)
- Bordetella parapertussis (strain 12822 / ATCC BAA-587 / NCTC 13253): cheB (Q7WAA4), cheD (Q7W3Q2)
- Bordetella pertussis (strain Tohama I / ATCC BAA-589 / NCTC 13251): cheB (Q7VZ94), cheD (Q7VST8)
- Bordetella petrii (strain ATCC BAA-461 / DSM 12804 / CCUG 43448 / CIP 107267 / Se-1111R): cheD (A9I174)
- Borrelia garinii subsp. bavariensis (strain ATCC BAA-2496 / DSM 23469 / PBi) (Borreliella bavariensis): cheD (Q660R6)
- Borrelia turicatae (strain 91E135): cheD (A1R037)
- Borreliella afzelii (strain PKo) (Borrelia afzelii): cheD (Q0SMQ0)
- Borreliella burgdorferi (strain ATCC 35210 / DSM 4680 / CIP 102532 / B31) (Borrelia burgdorferi): cheB (Q45047), cheD (O51551)
- Borreliella burgdorferi (strain ZS7) (Borrelia burgdorferi): cheD (B7J2G8)
- Bos taurus (Bovine): TGM2 (P51176)
- Bradyrhizobium diazoefficiens (strain JCM 10833 / BCRC 13528 / IAM 13628 / NBRC 14792 / USDA 110): cheB2 (Q89T55), cheB3 (Q89SQ1)
- Burkholderia lata (strain ATCC 17760 / DSM 23089 / LMG 22485 / NCIMB 9086 / R18194 / 383): cheB1 (Q394I6), cheB2 (Q393F2), cheB3 (Q39KQ1), cheD (Q39KQ2)
- Burkholderia mallei (strain ATCC 23344): cheB1 (Q62G12), cheB2 (Q4V2X4), cheD (Q62G11)
- Burkholderia mallei (strain NCTC 10229): cheD (A2S6U9)
- Burkholderia mallei (strain NCTC 10247): cheD (A3MQV3)
- Burkholderia mallei (strain SAVP1): cheD (A1V905)
- Burkholderia orbicola (strain AU 1054): cheB1 (Q1BRL2), cheB2 (Q1BMF9), cheB3 (Q1BLQ3), cheD (Q1BRL1)
- Burkholderia orbicola (strain MC0-3): cheD (B1JTI2)
- Burkholderia pseudomallei (strain 1106a): cheD (A3P0N1)
- Burkholderia pseudomallei (strain 1710b): cheB1 (Q3JY65), cheB2 (Q3JJY2), cheD (Q3JY64)
- Burkholderia pseudomallei (strain K96243): cheB1 (Q63PS2), cheB2 (Q63J47), cheD (Q63PS1), cif (Q63KH5)
- Burkholderia thailandensis (strain ATCC 700388 / DSM 13276 / CCUG 48851 / CIP 106301 / E264): cheB1 (Q2STS8), cheB2 (Q2T8Y6), cheB3 (Q2T8Y5), cheB4 (Q2T7Z3), cheD1 (Q2STS7), cheD2 (Q2T8Y7)
- Burkholderia vietnamiensis (strain G4 / LMG 22486) (Burkholderia cepacia (strain R1808)): cheD (A4JAD2)
- Caldanaerobacter subterraneus subsp. tengcongensis (strain DSM 15242 / JCM 11007 / NBRC 100824 / MB4) (Thermoanaerobacter tengcongensis): cheB (Q8RAZ3), cheD (Q8RA16)
- Carboxydothermus hydrogenoformans (strain ATCC BAA-161 / DSM 6008 / Z-2901): cheB1 (Q3ADG9), cheB2 (Q3ADA6), cheD (Q3ADC2)
- Caulobacter sp. (strain K31): cheD (B0T4C1)
- Caulobacter vibrioides (strain ATCC 19089 / CIP 103742 / CB 15) (Caulobacter crescentus): cheB1 (O87717), cheB2 (Q9AAK0), cheD (O87719)
- Caulobacter vibrioides (strain NA1000 / CB15N) (Caulobacter crescentus): cheD (B8GZ98)
- Cavia cutleri (Guinea pig): TGM2 (P08587)
- Cereibacter sphaeroides (Rhodobacter sphaeroides): cheB2 (Q8KLS5), cheB3 (O33558), cheD (Q9JN41)
- Cereibacter sphaeroides (strain ATCC 17023 / DSM 158 / JCM 6121 / CCUG 31486 / LMG 2827 / NBRC 12203 / NCIMB 8253 / ATH 2.4.1.) (Rhodobacter sphaeroides): cheB1 (Q3J653), cheB2 (Q3J1W3), cheD (Q3J3N4)
- Cereibacter sphaeroides (strain ATCC 17025 / ATH 2.4.3) (Rhodobacter sphaeroides): cheD (A4WTH0)
- Cereibacter sphaeroides (strain ATCC 17029 / ATH 2.4.9) (Rhodobacter sphaeroides): cheD (A3PIP7)
- Chlorobium luteolum (strain DSM 273 / BCRC 81028 / 2530) (Pelodictyon luteolum): cheD (Q3B327)
- Chromobacterium violaceum (strain ATCC 12472 / DSM 30191 / JCM 1249 / CCUG 213 / NBRC 12614 / NCIMB 9131 / NCTC 9757 / MK): cheB1 (Q7NV40), cheB2 (Q7NZB3), cheB3 (Q7NSI8), cheD1 (Q7NZB2), cheD2 (Q7NSI9)
- Chromohalobacter israelensis (strain ATCC BAA-138 / DSM 3043 / CIP 106854 / NCIMB 13768 / 1H11) (Chromohalobacter salexigens): cheB (Q1QVY7)
- Chryseobacterium proteolyticum: prgA (Q9AQQ8)
- Clostridium acetobutylicum (strain ATCC 824 / DSM 792 / JCM 1419 / IAM 19013 / LMG 5710 / NBRC 13948 / NRRL B-527 / VKM B-1787 / 2291 / W): cheB (Q97GZ3), cheD (Q97GZ2)
- Clostridium botulinum (strain 657 / Type Ba4): cheD (C3L220)
- Clostridium botulinum (strain ATCC 19397 / Type A): cheD (A7FX01)
- Clostridium botulinum (strain Alaska E43 / Type E3): cheD (B2V1Y4)
- Clostridium botulinum (strain Eklund 17B / Type B): cheD (B2TLQ3)
- Clostridium botulinum (strain Hall / ATCC 3502 / NCTC 13319 / Type A): cheD (A5I5I5)
- Clostridium botulinum (strain Kyoto / Type A2): cheD (C1FUE9)
- Clostridium botulinum (strain Langeland / NCTC 10281 / Type F): cheD (A7GGW9)
- Clostridium botulinum (strain Loch Maree / Type A3): cheD (B1KYG7)
- Clostridium botulinum (strain Okra / Type B1): cheD (B1IKG3)
- Clostridium kluyveri (strain ATCC 8527 / DSM 555 / NBRC 12016 / NCIMB 10680 / K1): cheD (A5MZ48)
- Clostridium novyi (strain NT): cheD (A0PZY2)
- Clostridium tetani (strain Massachusetts / E88): cheD (Q893S5)
- Colwellia psychrerythraea (strain 34H / ATCC BAA-681) (Vibrio psychroerythus): cheB (Q485K0)
- Cupriavidus metallidurans (strain ATCC 43123 / DSM 2839 / NBRC 102507 / CH34) (Ralstonia metallidurans): cheB1 (Q1LH11), cheB2 (Q1LG90), cheD (Q1LH12)
- Cupriavidus pinatubonensis (strain JMP 134 / LMG 1197) (Cupriavidus necator (strain JMP 134)): cheB1 (Q46V28), cheB2 (Q46PH7), cheD (Q46PH8)
- Dechloromonas aromatica (strain RCB): cheB1 (Q47I43), cheB2 (Q47GX7), cheD1 (Q47I44), cheD2 (Q47GY0), cheD3 (Q47GX8)
- Desulfitobacterium hafniense (strain DSM 10664 / DCB-2): cheD (B8FTP6)
- Desulfitobacterium hafniense (strain Y51): cheB (Q24T61), cheD (Q24T84)
- Desulforamulus reducens (strain ATCC BAA-1160 / DSM 100696 / MI-1) (Desulfotomaculum reducens): cheD (A4J742)
- Desulfotalea psychrophila (strain LSv54 / DSM 12343): cheB (Q6AJV3)
- Enterobacter cloacae: cheB (Q9FAD8)
- Escherichia coli: cif (P0DUW5)
- Escherichia coli (strain K12): cheB (P07330)
- Escherichia coli (strain UTI89 / UPEC): cheB (Q1RAQ1)
- Escherichia coli O157:H7: cheB (Q8XCF9)
- Escherichia coli O6:H1 (strain CFT073 / ATCC 700928 / UPEC): cheB (Q8FGP5)
- Escherichia coli O6:K15:H31 (strain 536 / UPEC): cheB (Q0TGV0)
- Gallus gallus (Chicken): TGM2 (Q01841)
- Geobacillus kaustophilus (strain HTA426): cheB (Q5L0L0), cheD (Q5L0K6)
- Geobacillus thermodenitrificans (strain NG80-2): cheD (A4IMB9)
- Geobacter metallireducens (strain ATCC 53774 / DSM 7210 / GS-15): cheB1 (Q39WQ9), cheB2 (Q39T95), cheB3 (Q39SY1), cheB4 (Q39S45), cheB5 (Q39QJ2), cheD1 (Q39WQ8), cheD2 (Q39QQ2)
- Geobacter sulfurreducens (strain ATCC 51573 / DSM 12127 / PCA): cheB1 (P62638), cheB2 (P62639), cheB3 (P62640), cheD1 (Q74F83), cheD2 (Q74E20), cheD3 (Q747R4)
- Gluconobacter oxydans (strain 621H) (Gluconobacter suboxydans): cheB (Q5FQQ0)
- Hahella chejuensis (strain KCTC 2396): cheB1 (Q2SPQ1), cheB2 (Q2SFY4), cheB3 (Q2SFK0), cheB4 (Q2SBX9), cheD (Q2SPQ2)
- Halalkalibacterium halodurans (strain ATCC BAA-125 / DSM 18197 / FERM 7344 / JCM 9153 / C-125) (Bacillus halodurans): cheB (Q9KA55), cheD (Q9KA57)
- Haloarcula marismortui (strain ATCC 43049 / DSM 3752 / JCM 8966 / VKM B-1809) (Halobacterium marismortui): cheB (Q5V0B3), cheD (Q5V0C3)
- Halobacterium salinarum (strain ATCC 29341 / DSM 671 / R1): cheB (B0R4K0)
- Halobacterium salinarum (strain ATCC 700922 / JCM 11081 / NRC-1) (Halobacterium halobium): cheB (P0DMI2)
- Halorhodospira halophila (strain DSM 244 / SL1) (Ectothiorhodospira halophila (strain DSM 244 / SL1)): cheD (A1WZ13)
- Herminiimonas arsenicoxydans: cheD (A4G4P0)
- Homo sapiens (Human): TGM2 (P21980)
- Human herpesvirus 1 (strain 17) (HHV-1) (Human herpes simplex virus 1): UL37 (P10221)
- Hydrogenovibrio crunogenus (strain DSM 25203 / XCL-2) (Thiomicrospira crunogena): cheB (Q31HL9), cheD (Q31F68)
- Idiomarina loihiensis (strain ATCC BAA-735 / DSM 15497 / L2-TR): cheB (Q5QZQ3)
- Jannaschia sp. (strain CCS1): cheD (Q28NF0)
- Janthinobacterium sp. (strain Marseille) (Minibacterium massiliensis): cheD (A6SZT5)
- Koribacter versatilis (strain Ellin345): cheB1 (Q1IRH0), cheB2 (Q1IQS9)
- Lachnoclostridium phytofermentans (strain ATCC 700394 / DSM 18823 / ISDg) (Clostridium phytofermentans): cheD (A9KND1)
- Laribacter hongkongensis (strain HLHK9): cheD (C1DCE3)
- Lawsonia intracellularis (strain PHE/MN1-00): cheB (Q1MP86)
- Leptospira interrogans serogroup Icterohaemorrhagiae serovar Lai (strain 56601): cheB1 (Q8F6P9), cheB2 (Q8F5D8), cheB3 (Q8F3H4), cheD1 (Q8F3H5), cheD2 (Q8EXT3)
- Leptospira interrogans serogroup Icterohaemorrhagiae serovar copenhageni (strain Fiocruz L1-130): cheB1 (P62641), cheB2 (P62642), cheB3 (P62643), cheD1 (Q72S65), cheD2 (Q75FT0)
- Maricaulis maris (strain MCS10) (Caulobacter maris): cheB (Q0ARY3)
- Maridesulfovibrio salexigens (strain ATCC 14822 / DSM 2638 / NCIMB 8403 / VKM B-1763) (Desulfovibrio salexigens): cheD (C6BSL0)
- Mesorhizobium japonicum (strain LMG 29417 / CECT 9101 / MAFF 303099) (Mesorhizobium loti (strain MAFF 303099)): cheB (Q98PD1)
- Methanococcoides burtonii (strain DSM 6242 / NBRC 107633 / OCM 468 / ACE-M): cheB (Q12YX1)
- Methanococcus maripaludis (strain C5 / ATCC BAA-1333): cheD (A4FXW1)
- Methanococcus maripaludis (strain C6 / ATCC BAA-1332): cheD (A9AB16)
- Methanococcus maripaludis (strain C7 / ATCC BAA-1331): cheD (A6VFL9)
- Methanococcus maripaludis (strain DSM 14266 / JCM 13030 / NBRC 101832 / S2 / LL): cheB (P62647), cheD (Q6LYR0)
- Methanococcus vannielii (strain ATCC 35089 / DSM 1224 / JCM 13029 / OCM 148 / SB): cheD (A6UNQ9)
- Methanosarcina acetivorans (strain ATCC 35395 / DSM 2834 / JCM 12185 / C2A): cheB1 (Q8TLG9), cheB2 (Q8TUQ0), cheD1 (Q8TUQ4), cheD2 (Q8TLH2)
- Methanosarcina barkeri (strain Fusaro / DSM 804): cheB (Q46DT6), cheD (Q46DT9)
- Methanosarcina mazei (strain ATCC BAA-159 / DSM 3647 / Goe1 / Go1 / JCM 11833 / OCM 88) (Methanosarcina frisia): cheB1 (Q8Q009), cheB2 (Q8PX96), cheD1 (Q8Q012), cheD2 (Q8PXA0)
- Methanospirillum hungatei JF-1 (strain ATCC 27890 / DSM 864 / NBRC 100397 / JF-1): cheB1 (Q2FMT2), cheB2 (Q2FQU2), cheD (Q2FMT0)
- Methylobacillus flagellatus (strain ATCC 51484 / DSM 6875 / VKM B-1610 / KT): cheB (Q1GZZ0), cheD (Q1GZY9)
- Moorella thermoacetica (strain ATCC 39073 / JCM 9320): cheB (Q2RKH8), cheD (Q2RKC1)
- Mus musculus (Mouse): Tgm2 (P21981)
- Myxococcus xanthus (strain DK1622): cheB1 (Q1D359), cheB2 (Q1D225), cheB3 (Q1CZL0), cheB4 (Q1CX06), cheB5 (Q1CWZ9)
- Natronomonas pharaonis (strain ATCC 35678 / DSM 2160 / CIP 103997 / JCM 8858 / NBRC 14720 / NCIMB 2260 / Gabara) (Halobacterium pharaonis): cheB (Q3IRR4), cheD (Q3IRU8)
- Nitratidesulfovibrio vulgaris (strain ATCC 29579 / DSM 644 / CCUG 34227 / NCIMB 8303 / VKM B-1760 / Hildenborough) (Desulfovibrio vulgaris): cheB1 (P62636), cheB2 (P62637), cheD (Q726Y4)
- Nitrobacter hamburgensis (strain DSM 10229 / NCIMB 13809 / X14): cheB (Q1QI44)
- Nitrobacter winogradskyi (strain ATCC 25391 / DSM 10237 / CIP 104748 / NCIMB 11846 / Nb-255): cheB (Q3SVA1)
- Nitrosomonas europaea (strain ATCC 19718 / CIP 103999 / KCTC 2705 / NBRC 14298): cheB (Q820K0), cheD (Q82TM5)
- Nitrosomonas eutropha (strain DSM 101675 / C91 / Nm57): cheD (Q0AGV5)
- Nitrosospira multiformis (strain ATCC 25196 / NCIMB 11849 / C 71): cheB (Q2YC79)
- Nocardioides sp. (strain ATCC BAA-499 / JS614): cheB (A1SMR4)
- Nostoc punctiforme (strain ATCC 29133 / PCC 73102): cheB (B2J4Q8)
- Oceanobacillus iheyensis (strain DSM 14371 / CIP 107618 / JCM 11309 / KCTC 3954 / HTE831): cheB (Q8EQW0), cheD (Q8EQV8)
- Oleidesulfovibrio alaskensis (strain ATCC BAA-1058 / DSM 17464 / G20) (Desulfovibrio alaskensis): cheB1 (Q311M8), cheB2 (Q30ZJ5), cheD (Q30WE0)
- Pagrus major (Red seabream) (Chrysophrys major): tgm2 (P52181)
- Paraburkholderia xenovorans (strain LB400): cheB (Q13SY2), cheD (Q13SY1)
- Paramagnetospirillum magneticum (strain ATCC 700264 / AMB-1) (Magnetospirillum magneticum): cheB1 (Q2WAJ8), cheB2 (Q2W5V5), cheB3 (Q2W2W9)
- Pectobacterium atrosepticum (strain SCRI 1043 / ATCC BAA-672) (Erwinia carotovora subsp. atroseptica): cheB (Q6D6I7)
- Photobacterium profundum (strain SS9): cheB1 (Q6LU34), cheB2 (Q6LTM2)
- Photorhabdus asymbiotica subsp. asymbiotica (strain ATCC 43949 / 3105-77) (Xenorhabdus luminescens (strain 2)): PAU_02230 (C7BKP9)
- Photorhabdus laumondii subsp. laumondii (strain DSM 15139 / CIP 105565 / TT01) (Photorhabdus luminescens subsp. laumondii): cheB (Q7N5T1), cif (Q7N439)
- Pseudoalteromonas atlantica (strain T6c / ATCC BAA-1087): cheB (Q15RF6)
- Pseudoalteromonas translucida (strain TAC 125): cheB (Q3IDZ3)
- Pseudomonas aeruginosa (strain ATCC 15692 / DSM 22644 / CIP 104116 / JCM 14847 / LMG 12228 / 1C / PRS 101 / PAO1): cheB1 (O87125), cheB2 (Q9I6V9), cheB3 (Q9HXT8)
- Pseudomonas fluorescens (strain ATCC BAA-477 / NRRL B-23932 / Pf-5): cheB1 (Q4KHL8), cheB2 (Q4KG36)
- Pseudomonas fluorescens (strain Pf0-1): cheB1 (Q3KHF6), cheB2 (Q3KFZ6)
- Pseudomonas fluorescens (strain SBW25): cheD (C3K1P8)
- Pseudomonas putida (Arthrobacter siderocapsulatus): cheB (O52262)
- Pseudomonas putida (strain ATCC 47054 / DSM 6125 / CFBP 8728 / NCIMB 11950 / KT2440): cheB1 (Q88EW5), cheB3 (Q88MS5)
- Pseudomonas savastanoi pv. phaseolicola (strain 1448A / Race 6) (Pseudomonas syringae pv. phaseolicola (strain 1448A / Race 6)): cheB1 (Q48ND9), cheB2 (Q48GG6), cheB3 (Q48F23), cheD (Q48ND8)
- Pseudomonas syringae pv. syringae (strain B728a): cheB1 (Q4ZYD3), cheB2 (Q4ZWW3), cheB3 (Q4ZQV7), cheD (Q4ZYD2)
- Pseudomonas syringae pv. tomato (strain ATCC BAA-871 / DC3000): cheB1 (Q884V3), cheB2 (Q888V8), cheB3 (Q886S8), cheD (Q888V7)
- Pyrococcus abyssi (strain GE5 / Orsay): cheB (Q9UYF3), cheD (Q9UYF7)
- Pyrococcus horikoshii (strain ATCC 700860 / DSM 12428 / JCM 9974 / NBRC 100139 / OT-3): cheB (O58192), cheD (O58226)
- Ralstonia nicotianae (strain ATCC BAA-1114 / GMI1000) (Ralstonia solanacearum): cheB (Q8XQ83), cheD (Q8XQ82)
- Ralstonia pickettii (strain 12J): cheD (B2UHV5)
- Rattus norvegicus (Rat): Tgm2 (Q9WVJ6)
- Rhizobium etli (strain ATCC 51251 / DSM 11541 / JCM 21823 / NBRC 15573 / CFN 42): cheB (Q2KCH8), cheD (Q2KCH6)
- Rhizobium etli (strain CIAT 652): cheD (B3PPK3)
- Rhizobium johnstonii (strain DSM 114642 / LMG 32736 / 3841) (Rhizobium leguminosarum bv. viciae): cheB1 (Q1MLG8), cheB2 (Q1MC14), cheD (Q1MLG6)
- Rhizobium leguminosarum bv. trifolii (strain WSM2304): cheD (B5ZQC1)
- Rhizobium meliloti (strain 1021) (Ensifer meliloti) (Sinorhizobium meliloti): cheB1 (Q52883), cheB3 (Q92YM4), cheD (Q92S04)
- Rhizobium rhizogenes (strain K84 / ATCC BAA-868) (Agrobacterium radiobacter): cheD (B9J950)
- Rhodopseudomonas palustris (strain ATCC BAA-98 / CGA009): cheB2 (P62644), cheB3 (P62645)
- Rhodopseudomonas palustris (strain BisA53): cheD (Q07SD5)
- Rhodopseudomonas palustris (strain BisB18): cheB1 (Q20YL8), cheB2 (Q20XK3), cheB3 (Q20XE6)
- Rhodopseudomonas palustris (strain BisB5): cheB (Q132U2)
- Rhodopseudomonas palustris (strain HaA2): cheB (Q2IT50)
- Rhodospirillum centenum (strain ATCC 51521 / SW): cheB (P72253)
- Rhodospirillum rubrum (strain ATCC 11170 / ATH 1.1.1 / DSM 467 / LMG 4362 / NCIMB 8255 / S1): cheB1 (Q2RX18), cheB2 (Q2RUI8), cheB3 (Q2RRX2), cheD (Q2RUI7)
- Roseobacter denitrificans (strain ATCC 33942 / OCh 114) (Erythrobacter sp. (strain OCh 114)) (Roseobacter denitrificans): cheB (Q167K9)
- Ruegeria sp. (strain TM1040) (Silicibacter sp.): cheD1 (Q1GMD1), cheD2 (Q1GM98)
- Saccharophagus degradans (strain 2-40 / ATCC 43961 / DSM 17024): cheB1 (Q21IQ9), cheB2 (Q21G20), cheD (Q21G19)
- Salinibacter ruber (strain DSM 13855 / M31): cheB (Q2RZD2)
- Salmonella choleraesuis (strain SC-B67): cheB (Q57N81)
- Salmonella paratyphi A (strain ATCC 9150 / SARB42): cheB (Q5PMY3)
- Salmonella typhi: cheB (Q8Z5V2)
- Salmonella typhimurium (strain LT2 / SGSC1412 / ATCC 700720): cheB (P04042)
- Shewanella denitrificans (strain OS217 / ATCC BAA-1090 / DSM 15013): cheB1 (Q12PJ3), cheB2 (Q12IZ9)
- Shewanella frigidimarina (strain NCIMB 400): cheB (Q085K9)
- Shewanella oneidensis (strain ATCC 700550 / JCM 31522 / CIP 106686 / LMG 19005 / NCIMB 14063 / MR-1): cheB1 (Q8ECD7), cheB2 (Q8EF61), cheB3 (Q8EEQ0), cheD1 (Q8EF62), cheD2 (Q8EEQ1)
- Shewanella sp. (strain MR-4): cheB1 (Q0HKN5), cheB2 (Q0HIF6)
- Shewanella sp. (strain MR-7): cheB1 (Q0HWY6), cheB2 (Q0HVI0)
- Shigella boydii serotype 4 (strain Sb227): cheB (Q322K2)
- Shigella flexneri: cheB (Q83R52)
- Shigella sonnei (strain Ss046): cheB (Q3Z2R1)
- Shouchella clausii (strain KSM-K16) (Alkalihalobacillus clausii): cheD (Q5WFS5)
- Sinorhizobium fredii (strain NBRC 101917 / NGR234): cheD (C3MG06)
- Sinorhizobium medicae (strain WSM419) (Ensifer medicae): cheD (A6U619)
- Solibacter usitatus (strain Ellin6076): cheD (Q01VJ5)
- Stenotrophomonas maltophilia (strain K279a): cheD (B2FQA1)
- Stenotrophomonas maltophilia (strain R551-3): cheD (B4SHX1)
- Sulfurimonas denitrificans (strain ATCC 33889 / DSM 1251) (Thiomicrospira denitrificans (strain ATCC 33889 / DSM 1251)): cheB (Q30RX5), cheD (Q30RX6)
- Symbiobacterium thermophilum (strain DSM 24528 / JCM 14929 / IAM 14863 / T): cheB (Q67P67), cheD (Q67P69)
- Syntrophomonas wolfei subsp. wolfei (strain DSM 2245B / Goettingen): cheB1 (Q0AYL3), cheB2 (Q0AXB7), cheB3 (Q0AWZ8), cheD (Q0AYK9)
- Syntrophotalea carbinolica (strain DSM 2380 / NBRC 103641 / GraBd1) (Pelobacter carbinolicus): cheB (Q3A5A8), cheD (Q3A5A7)
- Syntrophus aciditrophicus (strain SB): cheB1 (Q2LR65), cheB2 (Q2LSL3), cheD1 (Q2LSK9), cheD2 (Q2LSL4)
- Thermococcus kodakarensis (strain ATCC BAA-918 / JCM 12380 / KOD1) (Pyrococcus kodakaraensis (strain KOD1)): cheB (Q5JF95), cheD (Q5JF89)
- Thermotoga maritima (strain ATCC 43589 / DSM 3109 / JCM 10099 / NBRC 100826 / MSB8): cheB (Q9WYN9), cheD (Q9X005)
- Thiobacillus denitrificans (strain ATCC 25259 / T1): cheB (Q3SIG0), cheD (Q3SIF9)
- Treponema denticola (strain ATCC 35405 / DSM 14222 / CIP 103919 / JCM 8153 / KCTC 15104): cheB (P62646)
- Treponema pallidum (strain DSM 117211 / Nichols): cheB (O83639)
- Trichlorobacter lovleyi (strain ATCC BAA-1151 / DSM 17278 / SZ) (Geobacter lovleyi): cheD (B3E7P9)
- Trichodesmium erythraeum (strain IMS101): cheB (Q10WZ6)
- Vibrio cholerae serotype O1 (strain ATCC 39315 / El Tor Inaba N16961): cheB1 (Q9KQD8), cheB3 (Q9KS59), cheD (Q9KKL4)
- Vibrio cholerae serotype O1 (strain ATCC 39541 / Classical Ogawa 395 / O395): cheD (A5F1A0)
- Vibrio cholerae serotype O1 (strain M66-2): cheD (C3LX01)
- Vibrio parahaemolyticus serotype O3:K6 (strain RIMD 2210633): cheB (Q87MK5)
- Vibrio vulnificus (strain CMCP6): cheB1 (Q8DB67), cheB2 (Q8D4X6), cheD (Q8D4X5)
- Vibrio vulnificus (strain YJ016): cheB1 (Q7MIQ5), cheB2 (Q7MBQ5), cheD (Q7MBQ4)
- Xanthomonas campestris pv. campestris (strain 8004): cheB1 (Q4UWU6), cheB2 (Q4UU97), cheD (Q4UU98)
- Xanthomonas campestris pv. campestris (strain ATCC 33913 / DSM 3586 / NCPPB 528 / LMG 568 / P 25): cheB1 (Q8P9J7), cheB2 (Q8P7A6), cheD (Q8P9J6)
- Xanthomonas campestris pv. campestris (strain B100): cheD (B0RSS2)
- Xanthomonas citri pv. citri (strain 306): cheB1 (Q8PLB4), cheB2 (Q8PIM5), cheD (Q8PLB3)
- Xanthomonas euvesicatoria pv. vesicatoria (strain 85-10) (Xanthomonas campestris pv. vesicatoria): cheB1 (Q3BUA2), cheB2 (Q3BR57), cheD (Q3BUA1)
- Xanthomonas oryzae pv. oryzae (strain KACC10331 / KXO85): cheB1 (Q5H2V2), cheB2 (Q5GYV8), cheD (Q5GYV9)
- Xanthomonas oryzae pv. oryzae (strain MAFF 311018): cheB1 (Q2P5Q6), cheB2 (Q2P1V8), cheD (Q2P1V9)
- Yersinia pestis: cheB (Q8ZFM0)
- Yersinia pestis bv. Antiqua (strain Antiqua): cheB (Q1C6W3)
- Yersinia pestis bv. Antiqua (strain Nepal516): cheB (Q1CI99)
- Yersinia pseudotuberculosis serotype I (strain IP32953): cheB (Q669T5)
- Yersinia pseudotuberculosis serotype O:3 (strain YPIII): cif (A0A0H3B1Q8)
- Zymomonas mobilis subsp. mobilis (strain ATCC 31821 / ZM4 / CP4): cheD (Q5NRF0)

This is EC 3.5.1.44, protein-glutamine glutaminase.
Other names: Glutaminylpeptide glutaminase; peptidoglutaminase II
Class: Hydrolases (EC 3.-.-.-) > Acting on carbon-nitrogen bonds, other than peptide bonds (EC 3.5.-.-) > In linear amides (EC 3.5.1.-)
Comments:
- Specific for the hydrolysis of the gamma-amide of glutamine substituted at the carboxyl position or both the alpha-amino and carboxyl positions, e.g., L-glutaminylglycine and L-phenylalanyl-L-glutaminylglycine.
